Glycerophospholipid metabolism in Rhodotorula toruloides (part 4 of 4)
Subsystem of rhto, a genome-scale metabolic model of Rhodotorula toruloides. It holds 450 reactions and 32 genes.

329. MLCL (1-16:0, 2-18:1, 4-18:1):PC (1-18:1, 2-16:1) acyltransferase, mitochondrial membrane, EC 2.3.1.23
   monolysocardiolipin (1-16:0, 2-18:1, 4-18:1) + phosphatidylcholine (1-18:1, 2-16:1) <=> cardiolipin (1-16:0, 2-18:1, 3-16:1, 4-18:1) + 1-acylglycerophosphocholine (18:1)  (mitochondrial membrane)
   Genes: RHTO_01948
   Note: Included by getModelFromHomology

330. MLCL (1-16:0, 2-18:1, 4-18:1):PC (1-16:0, 2-16:1) acyltransferase, mitochondrial membrane, EC 2.3.1.23
   monolysocardiolipin (1-16:0, 2-18:1, 4-18:1) + phosphatidylcholine (1-16:0, 2-16:1) <=> cardiolipin (1-16:0, 2-18:1, 3-16:1, 4-18:1) + 1-acylglycerophosphocholine (16:0)  (mitochondrial membrane)
   Genes: RHTO_01948
   Note: Included by getModelFromHomology

331. MLCL (1-16:0, 2-18:1, 4-18:1):PC (1-16:1, 2-16:1) acyltransferase, mitochondrial membrane, EC 2.3.1.23
   monolysocardiolipin (1-16:0, 2-18:1, 4-18:1) + phosphatidylcholine (1-16:1, 2-16:1) <=> cardiolipin (1-16:0, 2-18:1, 3-16:1, 4-18:1) + 1-acylglycerophosphocholine (16:1)  (mitochondrial membrane)
   Genes: RHTO_01948
   Note: Included by getModelFromHomology

332. MLCL (1-16:0, 2-18:1, 4-18:1):PC (1-18:0, 2-16:1) acyltransferase, mitochondrial membrane, EC 2.3.1.23
   monolysocardiolipin (1-16:0, 2-18:1, 4-18:1) + phosphatidylcholine (1-18:0, 2-16:1) <=> cardiolipin (1-16:0, 2-18:1, 3-16:1, 4-18:1) + 1-acylglycerophosphocholine (18:0)  (mitochondrial membrane)
   Genes: RHTO_01948
   Note: Included by getModelFromHomology

333. MLCL (1-16:0, 2-18:1, 4-18:1):PC (1-18:0, 2-18:1) acyltransferase, mitochondrial membrane, EC 2.3.1.23
   monolysocardiolipin (1-16:0, 2-18:1, 4-18:1) + phosphatidylcholine (1-18:0, 2-18:1) <=> 1-acylglycerophosphocholine (18:0) + cardiolipin (1-16:0, 2-18:1, 3-18:1, 4-18:1)  (mitochondrial membrane)
   Genes: RHTO_01948
   Note: Included by getModelFromHomology

334. MLCL (1-16:1, 2-18:1, 4-18:1):PC (1-18:0, 2-18:1) acyltransferase, mitochondrial membrane, EC 2.3.1.23
   monolysocardiolipin (1-16:1, 2-18:1, 4-18:1) + phosphatidylcholine (1-18:0, 2-18:1) <=> 1-acylglycerophosphocholine (18:0) + cardiolipin (1-16:1, 2-18:1, 3-18:1, 4-18:1)  (mitochondrial membrane)
   Genes: RHTO_01948
   Note: Included by getModelFromHomology

335. MLCL (1-16:1, 2-18:1, 4-18:1):PC (1-16:0, 2-18:1) acyltransferase, mitochondrial membrane, EC 2.3.1.23
   monolysocardiolipin (1-16:1, 2-18:1, 4-18:1) + phosphatidylcholine (1-16:0, 2-18:1) <=> 1-acylglycerophosphocholine (16:0) + cardiolipin (1-16:1, 2-18:1, 3-18:1, 4-18:1)  (mitochondrial membrane)
   Genes: RHTO_01948
   Note: Included by getModelFromHomology

336. MLCL (2-18:1, 3-16:0, 4-16:1):PC (1-16:0, 2-18:1) acyltransferase, mitochondrial membrane, EC 2.3.1.23
   monolysocardiolipin (2-18:1, 3-16:0, 4-16:1) + phosphatidylcholine (1-16:0, 2-18:1) <=> 1-acylglycerophosphocholine (16:0) + cardiolipin (1-18:1, 2-18:1, 3-16:0, 4-16:1)  (mitochondrial membrane)
   Genes: RHTO_01948
   Note: Included by getModelFromHomology

337. MLCL (2-18:1, 3-16:1, 4-16:1):PC (1-16:0, 2-18:1) acyltransferase, mitochondrial membrane, EC 2.3.1.23
   monolysocardiolipin (2-18:1, 3-16:1, 4-16:1) + phosphatidylcholine (1-16:0, 2-18:1) <=> 1-acylglycerophosphocholine (16:0) + cardiolipin (1-18:1, 2-18:1, 3-16:1, 4-16:1)  (mitochondrial membrane)
   Genes: RHTO_01948
   Note: Included by getModelFromHomology

338. MLCL (2-18:1, 3-18:0, 4-16:1):PC (1-16:0, 2-18:1) acyltransferase, mitochondrial membrane, EC 2.3.1.23
   monolysocardiolipin (2-18:1, 3-18:0, 4-16:1) + phosphatidylcholine (1-16:0, 2-18:1) <=> 1-acylglycerophosphocholine (16:0) + cardiolipin (1-18:1, 2-18:1, 3-18:0, 4-16:1)  (mitochondrial membrane)
   Genes: RHTO_01948
   Note: Included by getModelFromHomology

339. MLCL (2-18:1, 3-18:1, 4-16:1):PC (1-16:0, 2-18:1) acyltransferase, mitochondrial membrane, EC 2.3.1.23
   monolysocardiolipin (2-18:1, 3-18:1, 4-16:1) + phosphatidylcholine (1-16:0, 2-18:1) <=> 1-acylglycerophosphocholine (16:0) + cardiolipin (1-18:1, 2-18:1, 3-18:1, 4-16:1)  (mitochondrial membrane)
   Genes: RHTO_01948
   Note: Included by getModelFromHomology

340. MLCL (2-18:1, 3-16:0, 4-18:1):PC (1-16:0, 2-18:1) acyltransferase, mitochondrial membrane, EC 2.3.1.23
   monolysocardiolipin (2-18:1, 3-16:0, 4-18:1) + phosphatidylcholine (1-16:0, 2-18:1) <=> 1-acylglycerophosphocholine (16:0) + cardiolipin (1-18:1, 2-18:1, 3-16:0, 4-18:1)  (mitochondrial membrane)
   Genes: RHTO_01948
   Note: Included by getModelFromHomology

341. MLCL (2-18:1, 3-16:1, 4-18:1):PC (1-16:0, 2-18:1) acyltransferase, mitochondrial membrane, EC 2.3.1.23
   monolysocardiolipin (2-18:1, 3-16:1, 4-18:1) + phosphatidylcholine (1-16:0, 2-18:1) <=> 1-acylglycerophosphocholine (16:0) + cardiolipin (1-18:1, 2-18:1, 3-16:1, 4-18:1)  (mitochondrial membrane)
   Genes: RHTO_01948
   Note: Included by getModelFromHomology

342. MLCL (1-16:0, 2-16:1, 4-18:1):PC (1-16:0, 2-18:1) acyltransferase, mitochondrial membrane, EC 2.3.1.23
   monolysocardiolipin (1-16:0, 2-16:1, 4-18:1) + phosphatidylcholine (1-16:0, 2-18:1) <=> 1-acylglycerophosphocholine (16:0) + cardiolipin (1-16:0, 2-16:1, 3-18:1, 4-18:1)  (mitochondrial membrane)
   Genes: RHTO_01948
   Note: Included by getModelFromHomology

343. MLCL (1-16:1, 2-16:1, 4-18:1):PC (1-16:0, 2-18:1) acyltransferase, mitochondrial membrane, EC 2.3.1.23
   monolysocardiolipin (1-16:1, 2-16:1, 4-18:1) + phosphatidylcholine (1-16:0, 2-18:1) <=> 1-acylglycerophosphocholine (16:0) + cardiolipin (1-16:1, 2-16:1, 3-18:1, 4-18:1)  (mitochondrial membrane)
   Genes: RHTO_01948
   Note: Included by getModelFromHomology

344. MLCL (1-18:0, 2-16:1, 4-18:1):PC (1-16:0, 2-18:1) acyltransferase, mitochondrial membrane, EC 2.3.1.23
   monolysocardiolipin (1-18:0, 2-16:1, 4-18:1) + phosphatidylcholine (1-16:0, 2-18:1) <=> 1-acylglycerophosphocholine (16:0) + cardiolipin (1-18:0, 2-16:1, 3-18:1, 4-18:1)  (mitochondrial membrane)
   Genes: RHTO_01948
   Note: Included by getModelFromHomology

345. MLCL (1-18:1, 2-16:1, 4-18:1):PC (1-16:0, 2-18:1) acyltransferase, mitochondrial membrane, EC 2.3.1.23
   monolysocardiolipin (1-18:1, 2-16:1, 4-18:1) + phosphatidylcholine (1-16:0, 2-18:1) <=> 1-acylglycerophosphocholine (16:0) + cardiolipin (1-18:1, 2-16:1, 3-18:1, 4-18:1)  (mitochondrial membrane)
   Genes: RHTO_01948
   Note: Included by getModelFromHomology

346. MLCL (1-16:0, 2-18:1, 4-18:1):PC (1-16:0, 2-18:1) acyltransferase, mitochondrial membrane, EC 2.3.1.23
   monolysocardiolipin (1-16:0, 2-18:1, 4-18:1) + phosphatidylcholine (1-16:0, 2-18:1) <=> 1-acylglycerophosphocholine (16:0) + cardiolipin (1-16:0, 2-18:1, 3-18:1, 4-18:1)  (mitochondrial membrane)
   Genes: RHTO_01948
   Note: Included by getModelFromHomology

347. MLCL (1-16:0, 2-18:1, 4-18:1):PC (1-16:1, 2-18:1) acyltransferase, mitochondrial membrane, EC 2.3.1.23
   monolysocardiolipin (1-16:0, 2-18:1, 4-18:1) + phosphatidylcholine (1-16:1, 2-18:1) <=> 1-acylglycerophosphocholine (16:1) + cardiolipin (1-16:0, 2-18:1, 3-18:1, 4-18:1)  (mitochondrial membrane)
   Genes: RHTO_01948
   Note: Included by getModelFromHomology

348. MLCL (2-18:1, 3-16:0, 4-16:1):PC (1-16:1, 2-18:1) acyltransferase, mitochondrial membrane, EC 2.3.1.23
   monolysocardiolipin (2-18:1, 3-16:0, 4-16:1) + phosphatidylcholine (1-16:1, 2-18:1) <=> 1-acylglycerophosphocholine (16:1) + cardiolipin (1-18:1, 2-18:1, 3-16:0, 4-16:1)  (mitochondrial membrane)
   Genes: RHTO_01948
   Note: Included by getModelFromHomology

349. MLCL (2-18:1, 3-16:1, 4-16:1):PC (1-16:1, 2-18:1) acyltransferase, mitochondrial membrane, EC 2.3.1.23
   monolysocardiolipin (2-18:1, 3-16:1, 4-16:1) + phosphatidylcholine (1-16:1, 2-18:1) <=> 1-acylglycerophosphocholine (16:1) + cardiolipin (1-18:1, 2-18:1, 3-16:1, 4-16:1)  (mitochondrial membrane)
   Genes: RHTO_01948
   Note: Included by getModelFromHomology

350. MLCL (2-18:1, 3-18:0, 4-16:1):PC (1-16:1, 2-18:1) acyltransferase, mitochondrial membrane, EC 2.3.1.23
   monolysocardiolipin (2-18:1, 3-18:0, 4-16:1) + phosphatidylcholine (1-16:1, 2-18:1) <=> 1-acylglycerophosphocholine (16:1) + cardiolipin (1-18:1, 2-18:1, 3-18:0, 4-16:1)  (mitochondrial membrane)
   Genes: RHTO_01948
   Note: Included by getModelFromHomology

351. MLCL (2-18:1, 3-18:1, 4-16:1):PC (1-16:1, 2-18:1) acyltransferase, mitochondrial membrane, EC 2.3.1.23
   monolysocardiolipin (2-18:1, 3-18:1, 4-16:1) + phosphatidylcholine (1-16:1, 2-18:1) <=> 1-acylglycerophosphocholine (16:1) + cardiolipin (1-18:1, 2-18:1, 3-18:1, 4-16:1)  (mitochondrial membrane)
   Genes: RHTO_01948
   Note: Included by getModelFromHomology

352. MLCL (2-18:1, 3-16:0, 4-18:1):PC (1-16:1, 2-18:1) acyltransferase, mitochondrial membrane, EC 2.3.1.23
   monolysocardiolipin (2-18:1, 3-16:0, 4-18:1) + phosphatidylcholine (1-16:1, 2-18:1) <=> 1-acylglycerophosphocholine (16:1) + cardiolipin (1-18:1, 2-18:1, 3-16:0, 4-18:1)  (mitochondrial membrane)
   Genes: RHTO_01948
   Note: Included by getModelFromHomology

353. MLCL (2-18:1, 3-16:1, 4-18:1):PC (1-16:1, 2-18:1) acyltransferase, mitochondrial membrane, EC 2.3.1.23
   monolysocardiolipin (2-18:1, 3-16:1, 4-18:1) + phosphatidylcholine (1-16:1, 2-18:1) <=> 1-acylglycerophosphocholine (16:1) + cardiolipin (1-18:1, 2-18:1, 3-16:1, 4-18:1)  (mitochondrial membrane)
   Genes: RHTO_01948
   Note: Included by getModelFromHomology

354. MLCL (1-16:0, 2-16:1, 4-18:1):PC (1-16:1, 2-18:1) acyltransferase, mitochondrial membrane, EC 2.3.1.23
   monolysocardiolipin (1-16:0, 2-16:1, 4-18:1) + phosphatidylcholine (1-16:1, 2-18:1) <=> 1-acylglycerophosphocholine (16:1) + cardiolipin (1-16:0, 2-16:1, 3-18:1, 4-18:1)  (mitochondrial membrane)
   Genes: RHTO_01948
   Note: Included by getModelFromHomology

355. MLCL (1-16:1, 2-16:1, 4-18:1):PC (1-16:1, 2-18:1) acyltransferase, mitochondrial membrane, EC 2.3.1.23
   monolysocardiolipin (1-16:1, 2-16:1, 4-18:1) + phosphatidylcholine (1-16:1, 2-18:1) <=> 1-acylglycerophosphocholine (16:1) + cardiolipin (1-16:1, 2-16:1, 3-18:1, 4-18:1)  (mitochondrial membrane)
   Genes: RHTO_01948
   Note: Included by getModelFromHomology

356. MLCL (1-18:0, 2-16:1, 4-18:1):PC (1-16:1, 2-18:1) acyltransferase, mitochondrial membrane, EC 2.3.1.23
   monolysocardiolipin (1-18:0, 2-16:1, 4-18:1) + phosphatidylcholine (1-16:1, 2-18:1) <=> 1-acylglycerophosphocholine (16:1) + cardiolipin (1-18:0, 2-16:1, 3-18:1, 4-18:1)  (mitochondrial membrane)
   Genes: RHTO_01948
   Note: Included by getModelFromHomology

357. MLCL (1-18:1, 2-16:1, 4-18:1):PC (1-16:1, 2-18:1) acyltransferase, mitochondrial membrane, EC 2.3.1.23
   monolysocardiolipin (1-18:1, 2-16:1, 4-18:1) + phosphatidylcholine (1-16:1, 2-18:1) <=> 1-acylglycerophosphocholine (16:1) + cardiolipin (1-18:1, 2-16:1, 3-18:1, 4-18:1)  (mitochondrial membrane)
   Genes: RHTO_01948
   Note: Included by getModelFromHomology

358. MLCL (1-16:1, 2-18:1, 4-18:1):PC (1-16:1, 2-18:1) acyltransferase, mitochondrial membrane, EC 2.3.1.23
   monolysocardiolipin (1-16:1, 2-18:1, 4-18:1) + phosphatidylcholine (1-16:1, 2-18:1) <=> 1-acylglycerophosphocholine (16:1) + cardiolipin (1-16:1, 2-18:1, 3-18:1, 4-18:1)  (mitochondrial membrane)
   Genes: RHTO_01948
   Note: Included by getModelFromHomology

359. MLCL (1-16:1, 2-18:1, 4-18:1):PC (1-18:1, 2-18:1) acyltransferase, mitochondrial membrane, EC 2.3.1.23
   monolysocardiolipin (1-16:1, 2-18:1, 4-18:1) + phosphatidylcholine (1-18:1, 2-18:1) <=> 1-acylglycerophosphocholine (18:1) + cardiolipin (1-16:1, 2-18:1, 3-18:1, 4-18:1)  (mitochondrial membrane)
   Genes: RHTO_01948
   Note: Included by getModelFromHomology

360. MLCL (1-16:0, 2-18:1, 4-18:1):PC (1-18:1, 2-18:1) acyltransferase, mitochondrial membrane, EC 2.3.1.23
   monolysocardiolipin (1-16:0, 2-18:1, 4-18:1) + phosphatidylcholine (1-18:1, 2-18:1) <=> 1-acylglycerophosphocholine (18:1) + cardiolipin (1-16:0, 2-18:1, 3-18:1, 4-18:1)  (mitochondrial membrane)
   Genes: RHTO_01948
   Note: Included by getModelFromHomology

361. PC phospholipase B (1-16:0, 2-16:1), cell envelope, EC 3.1.1.5
   phosphatidylcholine (1-16:0, 2-16:1) + H2O => H+ + 1-acylglycerophosphocholine (16:0) + palmitoleate  (cell envelope)
   Genes: RHTO_04785
   Note: Included by getModelFromHomology

362. LPC phospholipase B (16:0), cell envelope, EC 3.1.1.5
   H2O + 1-acylglycerophosphocholine (16:0) => H+ + sn-glycero-3-phosphocholine + palmitate  (cell envelope)
   Genes: RHTO_04785
   Note: Included by getModelFromHomology

363. PC phospholipase B (1-16:1, 2-16:1), cell envelope, EC 3.1.1.5
   H2O + phosphatidylcholine (1-16:1, 2-16:1) => H+ + palmitoleate + 1-acylglycerophosphocholine (16:1)  (cell envelope)
   Genes: RHTO_04785
   Note: Included by getModelFromHomology

364. LPC phospholipase B (16:1), cell envelope, EC 3.1.1.5
   H2O + 1-acylglycerophosphocholine (16:1) => H+ + sn-glycero-3-phosphocholine + palmitoleate  (cell envelope)
   Genes: RHTO_04785
   Note: Included by getModelFromHomology

365. PC phospholipase B (1-18:0, 2-16:1), cell envelope, EC 3.1.1.5
   H2O + phosphatidylcholine (1-18:0, 2-16:1) => H+ + palmitoleate + 1-acylglycerophosphocholine (18:0)  (cell envelope)
   Genes: RHTO_04785
   Note: Included by getModelFromHomology

366. LPC phospholipase B (18:0), cell envelope, EC 3.1.1.5
   H2O + 1-acylglycerophosphocholine (18:0) => H+ + sn-glycero-3-phosphocholine + stearate  (cell envelope)
   Genes: RHTO_04785
   Note: Included by getModelFromHomology

367. PC phospholipase B (1-18:1, 2-16:1), cell envelope, EC 3.1.1.5
   H2O + phosphatidylcholine (1-18:1, 2-16:1) => H+ + palmitoleate + 1-acylglycerophosphocholine (18:1)  (cell envelope)
   Genes: RHTO_04785
   Note: Included by getModelFromHomology

368. LPC phospholipase B (18:1), cell envelope, EC 3.1.1.5
   H2O + 1-acylglycerophosphocholine (18:1) => H+ + sn-glycero-3-phosphocholine + oleate  (cell envelope)
   Genes: RHTO_04785
   Note: Included by getModelFromHomology

369. PC phospholipase B (1-16:0, 2-18:1), cell envelope, EC 3.1.1.5
   H2O + phosphatidylcholine (1-16:0, 2-18:1) => H+ + 1-acylglycerophosphocholine (16:0) + oleate  (cell envelope)
   Genes: RHTO_04785
   Note: Included by getModelFromHomology

370. PC phospholipase B (1-16:1, 2-18:1), cell envelope, EC 3.1.1.5
   H2O + phosphatidylcholine (1-16:1, 2-18:1) => H+ + 1-acylglycerophosphocholine (16:1) + oleate  (cell envelope)
   Genes: RHTO_04785
   Note: Included by getModelFromHomology

371. PC phospholipase B (1-18:0, 2-18:1), cell envelope, EC 3.1.1.5
   H2O + phosphatidylcholine (1-18:0, 2-18:1) => H+ + 1-acylglycerophosphocholine (18:0) + oleate  (cell envelope)
   Genes: RHTO_04785
   Note: Included by getModelFromHomology

372. PC phospholipase B (1-18:1, 2-18:1), cell envelope, EC 3.1.1.5
   H2O + phosphatidylcholine (1-18:1, 2-18:1) => H+ + 1-acylglycerophosphocholine (18:1) + oleate  (cell envelope)
   Genes: RHTO_04785
   Note: Included by getModelFromHomology

373. PE phospholipase B (1-16:0, 2-16:1), cell envelope, EC 3.1.1.5
   H2O + phosphatidylethanolamine (1-16:0, 2-16:1) => H+ + palmitoleate + 1-acylglycerophosphoethanolamine (16:0)  (cell envelope)
   Genes: RHTO_04785
   Note: Included by getModelFromHomology

374. LPE phospholipase B (16:0), cell envelope, EC 3.1.1.5
   H2O + 1-acylglycerophosphoethanolamine (16:0) => H+ + palmitate + sn-glycero-3-phosphoethanolamine  (cell envelope)
   Genes: RHTO_04785
   Note: Included by getModelFromHomology

375. PE phospholipase B (1-16:1, 2-16:1), cell envelope, EC 3.1.1.5
   H2O + phosphatidylethanolamine (1-16:1, 2-16:1) => H+ + palmitoleate + 1-acylglycerophosphoethanolamine (16:1)  (cell envelope)
   Genes: RHTO_04785
   Note: Included by getModelFromHomology

376. LPE phospholipase B (16:1), cell envelope, EC 3.1.1.5
   H2O + 1-acylglycerophosphoethanolamine (16:1) => H+ + palmitoleate + sn-glycero-3-phosphoethanolamine  (cell envelope)
   Genes: RHTO_04785
   Note: Included by getModelFromHomology

377. PE phospholipase B (1-18:0, 2-16:1), cell envelope, EC 3.1.1.5
   H2O + phosphatidylethanolamine (1-18:0, 2-16:1) => H+ + palmitoleate + 1-acylglycerophosphoethanolamine (18:0)  (cell envelope)
   Genes: RHTO_04785
   Note: Included by getModelFromHomology

378. LPE phospholipase B (18:0), cell envelope, EC 3.1.1.5
   H2O + 1-acylglycerophosphoethanolamine (18:0) => H+ + stearate + sn-glycero-3-phosphoethanolamine  (cell envelope)
   Genes: RHTO_04785
   Note: Included by getModelFromHomology

379. PE phospholipase B (1-18:1, 2-16:1), cell envelope, EC 3.1.1.5
   H2O + phosphatidylethanolamine (1-18:1, 2-16:1) => H+ + palmitoleate + 1-acylglycerophosphoethanolamine (18:1)  (cell envelope)
   Genes: RHTO_04785
   Note: Included by getModelFromHomology

380. LPE phospholipase B (18:1), cell envelope, EC 3.1.1.5
   H2O + 1-acylglycerophosphoethanolamine (18:1) => H+ + oleate + sn-glycero-3-phosphoethanolamine  (cell envelope)
   Genes: RHTO_04785
   Note: Included by getModelFromHomology

381. PE phospholipase B (1-16:0, 2-18:1), cell envelope, EC 3.1.1.5
   H2O + phosphatidylethanolamine (1-16:0, 2-18:1) => H+ + oleate + 1-acylglycerophosphoethanolamine (16:0)  (cell envelope)
   Genes: RHTO_04785
   Note: Included by getModelFromHomology

382. PE phospholipase B (1-16:1, 2-18:1), cell envelope, EC 3.1.1.5
   H2O + phosphatidylethanolamine (1-16:1, 2-18:1) => H+ + oleate + 1-acylglycerophosphoethanolamine (16:1)  (cell envelope)
   Genes: RHTO_04785
   Note: Included by getModelFromHomology

383. PE phospholipase B (1-18:0, 2-18:1), cell envelope, EC 3.1.1.5
   H2O + phosphatidylethanolamine (1-18:0, 2-18:1) => H+ + oleate + 1-acylglycerophosphoethanolamine (18:0)  (cell envelope)
   Genes: RHTO_04785
   Note: Included by getModelFromHomology

384. PE phospholipase B (1-18:1, 2-18:1), cell envelope, EC 3.1.1.5
   H2O + phosphatidylethanolamine (1-18:1, 2-18:1) => H+ + oleate + 1-acylglycerophosphoethanolamine (18:1)  (cell envelope)
   Genes: RHTO_04785
   Note: Included by getModelFromHomology

385. PS phospholipase B (1-16:0, 2-16:1), cell envelope, EC 3.1.1.5
   H2O + phosphatidyl-L-serine (1-16:0, 2-16:1) => H+ + palmitoleate + 1-acylglycerophosphoserine (16:0)  (cell envelope)
   Genes: RHTO_04785
   Note: Included by getModelFromHomology

386. LPS phospholipase B (16:0), cell envelope, EC 3.1.1.5
   H2O + 1-acylglycerophosphoserine (16:0) => H+ + palmitate + sn-glycero-3-phosphoserine  (cell envelope)
   Genes: RHTO_04785
   Note: Included by getModelFromHomology

387. PS phospholipase B (1-16:1, 2-16:1), cell envelope, EC 3.1.1.5
   H2O + phosphatidyl-L-serine (1-16:1, 2-16:1) => H+ + palmitoleate + 1-acylglycerophosphoserine (16:1)  (cell envelope)
   Genes: RHTO_04785
   Note: Included by getModelFromHomology

388. LPS phospholipase B (16:1), cell envelope, EC 3.1.1.5
   H2O + 1-acylglycerophosphoserine (16:1) => H+ + palmitoleate + sn-glycero-3-phosphoserine  (cell envelope)
   Genes: RHTO_04785
   Note: Included by getModelFromHomology

389. PS phospholipase B (1-18:0, 2-16:1), cell envelope, EC 3.1.1.5
   H2O + phosphatidyl-L-serine (1-18:0, 2-16:1) => H+ + palmitoleate + 1-acylglycerophosphoserine (18:0)  (cell envelope)
   Genes: RHTO_04785
   Note: Included by getModelFromHomology

390. LPS phospholipase B (18:0), cell envelope, EC 3.1.1.5
   H2O + 1-acylglycerophosphoserine (18:0) => H+ + stearate + sn-glycero-3-phosphoserine  (cell envelope)
   Genes: RHTO_04785
   Note: Included by getModelFromHomology

391. PS phospholipase B (1-18:1, 2-16:1), cell envelope, EC 3.1.1.5
   H2O + phosphatidyl-L-serine (1-18:1, 2-16:1) => H+ + palmitoleate + 1-acylglycerophosphoserine (18:1)  (cell envelope)
   Genes: RHTO_04785
   Note: Included by getModelFromHomology

392. LPS phospholipase B (18:1), cell envelope, EC 3.1.1.5
   H2O + 1-acylglycerophosphoserine (18:1) => H+ + oleate + sn-glycero-3-phosphoserine  (cell envelope)
   Genes: RHTO_04785
   Note: Included by getModelFromHomology

393. PS phospholipase B (1-16:0, 2-18:1), cell envelope, EC 3.1.1.5
   H2O + phosphatidyl-L-serine (1-16:0, 2-18:1) => H+ + oleate + 1-acylglycerophosphoserine (16:0)  (cell envelope)
   Genes: RHTO_04785
   Note: Included by getModelFromHomology

394. PS phospholipase B (1-16:1, 2-18:1), cell envelope, EC 3.1.1.5
   H2O + phosphatidyl-L-serine (1-16:1, 2-18:1) => H+ + oleate + 1-acylglycerophosphoserine (16:1)  (cell envelope)
   Genes: RHTO_04785
   Note: Included by getModelFromHomology

395. PS phospholipase B (1-18:0, 2-18:1), cell envelope, EC 3.1.1.5
   H2O + phosphatidyl-L-serine (1-18:0, 2-18:1) => H+ + oleate + 1-acylglycerophosphoserine (18:0)  (cell envelope)
   Genes: RHTO_04785
   Note: Included by getModelFromHomology

396. PS phospholipase B (1-18:1, 2-18:1), cell envelope, EC 3.1.1.5
   H2O + phosphatidyl-L-serine (1-18:1, 2-18:1) => H+ + oleate + 1-acylglycerophosphoserine (18:1)  (cell envelope)
   Genes: RHTO_04785
   Note: Included by getModelFromHomology

397. PI phospholipase B (1-16:0, 2-16:1), cell envelope, EC 3.1.1.5
   1-phosphatidyl-1D-myo-inositol (1-16:0, 2-16:1) + H2O => H+ + palmitoleate + 1-acylglycerophosphoinositol (16:0)  (cell envelope)
   Genes: RHTO_04785
   Note: Included by getModelFromHomology

398. LPI phospholipase B (16:0), cell envelope, EC 3.1.1.5
   H2O + 1-acylglycerophosphoinositol (16:0) => H+ + palmitate + 1-(sn-glycero-3-phospho)-1D-myo-inositol  (cell envelope)
   Genes: RHTO_04785
   Note: Included by getModelFromHomology

399. PI phospholipase B (1-16:1, 2-16:1), cell envelope, EC 3.1.1.5
   1-phosphatidyl-1D-myo-inositol (1-16:1, 2-16:1) + H2O => H+ + palmitoleate + 1-acylglycerophosphoinositol (16:1)  (cell envelope)
   Genes: RHTO_04785
   Note: Included by getModelFromHomology

400. LPI phospholipase B (16:1), cell envelope, EC 3.1.1.5
   H2O + 1-acylglycerophosphoinositol (16:1) => H+ + palmitoleate + 1-(sn-glycero-3-phospho)-1D-myo-inositol  (cell envelope)
   Genes: RHTO_04785
   Note: Included by getModelFromHomology

401. PI phospholipase B (1-18:0, 2-16:1), cell envelope, EC 3.1.1.5
   1-phosphatidyl-1D-myo-inositol (1-18:0, 2-16:1) + H2O => H+ + palmitoleate + 1-acylglycerophosphoinositol (18:0)  (cell envelope)
   Genes: RHTO_04785
   Note: Included by getModelFromHomology

402. LPI phospholipase B (18:0), cell envelope, EC 3.1.1.5
   H2O + 1-acylglycerophosphoinositol (18:0) => H+ + stearate + 1-(sn-glycero-3-phospho)-1D-myo-inositol  (cell envelope)
   Genes: RHTO_04785
   Note: Included by getModelFromHomology

403. PI phospholipase B (1-18:1, 2-16:1), cell envelope, EC 3.1.1.5
   1-phosphatidyl-1D-myo-inositol (1-18:1, 2-16:1) + H2O => H+ + palmitoleate + 1-acylglycerophosphoinositol (18:1)  (cell envelope)
   Genes: RHTO_04785
   Note: Included by getModelFromHomology

404. LPI phospholipase B (18:1), cell envelope, EC 3.1.1.5
   H2O + 1-acylglycerophosphoinositol (18:1) => H+ + oleate + 1-(sn-glycero-3-phospho)-1D-myo-inositol  (cell envelope)
   Genes: RHTO_04785
   Note: Included by getModelFromHomology

405. PI phospholipase B (1-16:0, 2-18:1), cell envelope, EC 3.1.1.5
   1-phosphatidyl-1D-myo-inositol (1-16:0, 2-18:1) + H2O => H+ + oleate + 1-acylglycerophosphoinositol (16:0)  (cell envelope)
   Genes: RHTO_04785
   Note: Included by getModelFromHomology

406. PI phospholipase B (1-16:1, 2-18:1), cell envelope, EC 3.1.1.5
   1-phosphatidyl-1D-myo-inositol (1-16:1, 2-18:1) + H2O => H+ + oleate + 1-acylglycerophosphoinositol (16:1)  (cell envelope)
   Genes: RHTO_04785
   Note: Included by getModelFromHomology

407. PI phospholipase B (1-18:0, 2-18:1), cell envelope, EC 3.1.1.5
   1-phosphatidyl-1D-myo-inositol (1-18:0, 2-18:1) + H2O => H+ + oleate + 1-acylglycerophosphoinositol (18:0)  (cell envelope)
   Genes: RHTO_04785
   Note: Included by getModelFromHomology

408. PI phospholipase B (1-18:1, 2-18:1), cell envelope, EC 3.1.1.5
   1-phosphatidyl-1D-myo-inositol (1-18:1, 2-18:1) + H2O => H+ + oleate + 1-acylglycerophosphoinositol (18:1)  (cell envelope)
   Genes: RHTO_04785
   Note: Included by getModelFromHomology

409. PG phospholipase C (1-16:0, 2-16:1), mitochondrial membrane, EC 3.1.4.-
   H2O + phosphatidylglycerol (1-16:0, 2-16:1) => H+ + glycerol 3-phosphate + diglyceride (1-16:0, 2-16:1)  (mitochondrial membrane)
   Genes: RHTO_01245
   Note: Included by getModelFromHomology

410. PG phospholipase C (1-16:1, 2-16:1), mitochondrial membrane, EC 3.1.4.-
   H2O + phosphatidylglycerol (1-16:1, 2-16:1) => H+ + glycerol 3-phosphate + diglyceride (1-16:1, 2-16:1)  (mitochondrial membrane)
   Genes: RHTO_01245
   Note: Included by getModelFromHomology

411. PG phospholipase C (1-18:0, 2-16:1), mitochondrial membrane, EC 3.1.4.-
   H2O + phosphatidylglycerol (1-18:0, 2-16:1) => H+ + glycerol 3-phosphate + diglyceride (1-18:0, 2-16:1)  (mitochondrial membrane)
   Genes: RHTO_01245
   Note: Included by getModelFromHomology

412. PG phospholipase C (1-18:1, 2-16:1), mitochondrial membrane, EC 3.1.4.-
   H2O + phosphatidylglycerol (1-18:1, 2-16:1) => H+ + glycerol 3-phosphate + diglyceride (1-18:1, 2-16:1)  (mitochondrial membrane)
   Genes: RHTO_01245
   Note: Included by getModelFromHomology

413. PG phospholipase C (1-16:0, 2-18:1), mitochondrial membrane, EC 3.1.4.-
   H2O + phosphatidylglycerol (1-16:0, 2-18:1) => H+ + glycerol 3-phosphate + diglyceride (1-16:0, 2-18:1)  (mitochondrial membrane)
   Genes: RHTO_01245
   Note: Included by getModelFromHomology

414. PG phospholipase C (1-16:1, 2-18:1), mitochondrial membrane, EC 3.1.4.-
   H2O + phosphatidylglycerol (1-16:1, 2-18:1) => H+ + glycerol 3-phosphate + diglyceride (1-16:1, 2-18:1)  (mitochondrial membrane)
   Genes: RHTO_01245
   Note: Included by getModelFromHomology

415. PC phospholipase D (1-16:0, 2-16:1), cell envelope, EC 3.1.4.4
   phosphatidylcholine (1-16:0, 2-16:1) + H2O => choline + H+ + phosphatidate (1-16:0, 2-16:1)  (cell envelope)
   Genes: RHTO_04526 or RHTO_05769
   Note: Included by getModelFromHomology

416. PC phospholipase D (1-16:1, 2-16:1), cell envelope, EC 3.1.4.4
   H2O + phosphatidylcholine (1-16:1, 2-16:1) => choline + H+ + phosphatidate (1-16:1, 2-16:1)  (cell envelope)
   Genes: RHTO_04526 or RHTO_05769
   Note: Included by getModelFromHomology

417. PC phospholipase D (1-18:0, 2-16:1), cell envelope, EC 3.1.4.4
   H2O + phosphatidylcholine (1-18:0, 2-16:1) => choline + H+ + phosphatidate (1-18:0, 2-16:1)  (cell envelope)
   Genes: RHTO_04526 or RHTO_05769
   Note: Included by getModelFromHomology

418. PC phospholipase D (1-18:1, 2-16:1), cell envelope, EC 3.1.4.4
   H2O + phosphatidylcholine (1-18:1, 2-16:1) => choline + H+ + phosphatidate (1-18:1, 2-16:1)  (cell envelope)
   Genes: RHTO_04526 or RHTO_05769
   Note: Included by getModelFromHomology

419. PC phospholipase D (1-16:0, 2-18:1), cell envelope, EC 3.1.4.4
   H2O + phosphatidylcholine (1-16:0, 2-18:1) => choline + H+ + phosphatidate (1-16:0, 2-18:1)  (cell envelope)
   Genes: RHTO_04526 or RHTO_05769
   Note: Included by getModelFromHomology

420. PC phospholipase D (1-16:1, 2-18:1), cell envelope, EC 3.1.4.4
   H2O + phosphatidylcholine (1-16:1, 2-18:1) => choline + H+ + phosphatidate (1-16:1, 2-18:1)  (cell envelope)
   Genes: RHTO_04526 or RHTO_05769
   Note: Included by getModelFromHomology

421. PC phospholipase D (1-18:0, 2-18:1), cell envelope, EC 3.1.4.4
   H2O + phosphatidylcholine (1-18:0, 2-18:1) => choline + H+ + phosphatidate (1-18:0, 2-18:1)  (cell envelope)
   Genes: RHTO_04526 or RHTO_05769
   Note: Included by getModelFromHomology

422. PC phospholipase D (1-18:1, 2-18:1), cell envelope, EC 3.1.4.4
   H2O + phosphatidylcholine (1-18:1, 2-18:1) => choline + H+ + phosphatidate (1-18:1, 2-18:1)  (cell envelope)
   Genes: RHTO_04526 or RHTO_05769
   Note: Included by getModelFromHomology

423. DGPP phosphatase (1-16:0, 2-16:1), vacuolar membrane, EC 3.1.3.4, 3.1.3.81
   H2O + 1,2-diacylglycerol 3-diphosphate (1-16:0, 2-16:1) => phosphatidate (1-16:0, 2-16:1) + phosphate + H+  (vacuolar membrane)
   Genes: RHTO_05653 or RHTO_06122
   Note: Included by getModelFromHomology

424. PA phosphatase (1-16:0, 2-16:1), vacuolar membrane, EC 3.1.3.4, 3.1.3.81
   phosphatidate (1-16:0, 2-16:1) + H2O => phosphate + diglyceride (1-16:0, 2-16:1)  (vacuolar membrane)
   Genes: RHTO_05653 or RHTO_06122
   Note: Included by getModelFromHomology

425. DGPP phosphatase (1-16:1, 2-16:1), vacuolar membrane, EC 3.1.3.4, 3.1.3.81
   H2O + 1,2-diacylglycerol 3-diphosphate (1-16:1, 2-16:1) => phosphate + phosphatidate (1-16:1, 2-16:1) + H+  (vacuolar membrane)
   Genes: RHTO_05653 or RHTO_06122
   Note: Included by getModelFromHomology

426. PA phosphatase (1-16:1, 2-16:1), vacuolar membrane, EC 3.1.3.4, 3.1.3.81
   H2O + phosphatidate (1-16:1, 2-16:1) => phosphate + diglyceride (1-16:1, 2-16:1)  (vacuolar membrane)
   Genes: RHTO_05653 or RHTO_06122
   Note: Included by getModelFromHomology

427. DGPP phosphatase (1-18:0, 2-16:1), vacuolar membrane, EC 3.1.3.4, 3.1.3.81
   H2O + 1,2-diacylglycerol 3-diphosphate (1-18:0, 2-16:1) => phosphate + phosphatidate (1-18:0, 2-16:1) + H+  (vacuolar membrane)
   Genes: RHTO_05653 or RHTO_06122
   Note: Included by getModelFromHomology

428. PA phosphatase (1-18:0, 2-16:1), vacuolar membrane, EC 3.1.3.4, 3.1.3.81
   H2O + phosphatidate (1-18:0, 2-16:1) => phosphate + diglyceride (1-18:0, 2-16:1)  (vacuolar membrane)
   Genes: RHTO_05653 or RHTO_06122
   Note: Included by getModelFromHomology

429. DGPP phosphatase (1-18:1, 2-16:1), vacuolar membrane, EC 3.1.3.4, 3.1.3.81
   H2O + 1,2-diacylglycerol 3-diphosphate (1-18:1, 2-16:1) => phosphate + phosphatidate (1-18:1, 2-16:1) + H+  (vacuolar membrane)
   Genes: RHTO_05653 or RHTO_06122
   Note: Included by getModelFromHomology

430. PA phosphatase (1-18:1, 2-16:1), vacuolar membrane, EC 3.1.3.4, 3.1.3.81
   H2O + phosphatidate (1-18:1, 2-16:1) => phosphate + diglyceride (1-18:1, 2-16:1)  (vacuolar membrane)
   Genes: RHTO_05653 or RHTO_06122
   Note: Included by getModelFromHomology

431. DGPP phosphatase (1-16:0, 2-18:1), vacuolar membrane, EC 3.1.3.4, 3.1.3.81
   H2O + 1,2-diacylglycerol 3-diphosphate (1-16:0, 2-18:1) => phosphate + phosphatidate (1-16:0, 2-18:1) + H+  (vacuolar membrane)
   Genes: RHTO_05653 or RHTO_06122
   Note: Included by getModelFromHomology

432. PA phosphatase (1-16:0, 2-18:1), vacuolar membrane, EC 3.1.3.4, 3.1.3.81
   H2O + phosphatidate (1-16:0, 2-18:1) => phosphate + diglyceride (1-16:0, 2-18:1)  (vacuolar membrane)
   Genes: RHTO_05653 or RHTO_06122
   Note: Included by getModelFromHomology

433. DGPP phosphatase (1-16:1, 2-18:1), vacuolar membrane, EC 3.1.3.4, 3.1.3.81
   H2O + 1,2-diacylglycerol 3-diphosphate (1-16:1, 2-18:1) => phosphate + phosphatidate (1-16:1, 2-18:1) + H+  (vacuolar membrane)
   Genes: RHTO_05653 or RHTO_06122
   Note: Included by getModelFromHomology

434. PA phosphatase (1-16:1, 2-18:1), vacuolar membrane, EC 3.1.3.4, 3.1.3.81
   H2O + phosphatidate (1-16:1, 2-18:1) => phosphate + diglyceride (1-16:1, 2-18:1)  (vacuolar membrane)
   Genes: RHTO_05653 or RHTO_06122
   Note: Included by getModelFromHomology

435. DGPP phosphatase (1-18:0, 2-18:1), vacuolar membrane, EC 3.1.3.4, 3.1.3.81
   H2O + 1,2-diacylglycerol 3-diphosphate (1-18:0, 2-18:1) => phosphate + phosphatidate (1-18:0, 2-18:1) + H+  (vacuolar membrane)
   Genes: RHTO_05653 or RHTO_06122
   Note: Included by getModelFromHomology

436. PA phosphatase (1-18:0, 2-18:1), vacuolar membrane, EC 3.1.3.4, 3.1.3.81
   H2O + phosphatidate (1-18:0, 2-18:1) => phosphate + diglyceride (1-18:0, 2-18:1)  (vacuolar membrane)
   Genes: RHTO_05653 or RHTO_06122
   Note: Included by getModelFromHomology

437. DGPP phosphatase (1-18:1, 2-18:1), vacuolar membrane, EC 3.1.3.4, 3.1.3.81
   H2O + 1,2-diacylglycerol 3-diphosphate (1-18:1, 2-18:1) => phosphate + phosphatidate (1-18:1, 2-18:1) + H+  (vacuolar membrane)
   Genes: RHTO_05653 or RHTO_06122
   Note: Included by getModelFromHomology

438. PA phosphatase (1-18:1, 2-18:1), vacuolar membrane, EC 3.1.3.4, 3.1.3.81
   H2O + phosphatidate (1-18:1, 2-18:1) => phosphate + diglyceride (1-18:1, 2-18:1)  (vacuolar membrane)
   Genes: RHTO_05653 or RHTO_06122
   Note: Included by getModelFromHomology

439. lysoPA phosphatase (16:0), vacuolar membrane, EC 3.1.3.4, 3.1.3.81
   H2O + 1-acyl-sn-glycerol 3-phosphate (16:0) => phosphate + 1-monoglyceride (16:0)  (vacuolar membrane)
   Genes: RHTO_05653 or RHTO_06122
   Note: Included by getModelFromHomology

440. lysoPA phosphatase (16:1), vacuolar membrane, EC 3.1.3.4, 3.1.3.81
   H2O + 1-acyl-sn-glycerol 3-phosphate (16:1) => phosphate + 1-monoglyceride (16:1)  (vacuolar membrane)
   Genes: RHTO_05653 or RHTO_06122
   Note: Included by getModelFromHomology

441. lysoPA phosphatase (18:0), vacuolar membrane, EC 3.1.3.4, 3.1.3.81
   H2O + 1-acyl-sn-glycerol 3-phosphate (18:0) => phosphate + 1-monoglyceride (18:0)  (vacuolar membrane)
   Genes: RHTO_05653 or RHTO_06122
   Note: Included by getModelFromHomology

442. lysoPA phosphatase (18:1), vacuolar membrane, EC 3.1.3.4, 3.1.3.81
   H2O + 1-acyl-sn-glycerol 3-phosphate (18:1) => phosphate + 1-monoglyceride (18:1)  (vacuolar membrane)
   Genes: RHTO_05653 or RHTO_06122
   Note: Included by getModelFromHomology

443. TAG lipase (1-16:0, 2-16:1, 3-16:0), lipid particle, EC 3.1.1.-, 3.1.1.3
   triglyceride (1-16:0, 2-16:1, 3-16:0) + H2O => H+ + palmitate + diglyceride (1-16:0, 2-16:1)  (lipid particle)
   Genes: RHTO_00361
   Note: Included by getModelFromHomology

444. PE phospholipase A2 (1-16:0, 2-16:1), lipid particle, EC 3.1.1.3
   H2O + phosphatidylethanolamine (1-16:0, 2-16:1) => H+ + palmitoleate + 1-acylglycerophosphoethanolamine (16:0)  (lipid particle)
   Genes: RHTO_03931
   Note: Identified from homology, manual curation

445. PE phospholipase A2 (1-16:1, 2-16:1), lipid particle, EC 3.1.1.3
   H2O + phosphatidylethanolamine (1-16:1, 2-16:1) => H+ + palmitoleate + 1-acylglycerophosphoethanolamine (16:1)  (lipid particle)
   Genes: RHTO_03931
   Note: Identified from homology, manual curation

446. PE phospholipase A2 (1-18:0, 2-16:1), lipid particle, EC 3.1.1.3
   H2O + phosphatidylethanolamine (1-18:0, 2-16:1) => H+ + palmitoleate + 1-acylglycerophosphoethanolamine (18:0)  (lipid particle)
   Genes: RHTO_03931
   Note: Identified from homology, manual curation

447. PE phospholipase A2 (1-18:1, 2-16:1), lipid particle, EC 3.1.1.3
   H2O + phosphatidylethanolamine (1-18:1, 2-16:1) => H+ + palmitoleate + 1-acylglycerophosphoethanolamine (18:1)  (lipid particle)
   Genes: RHTO_03931
   Note: Identified from homology, manual curation

448. PE phospholipase A2 (1-16:1, 2-18:1), lipid particle, EC 3.1.1.3
   H2O + phosphatidylethanolamine (1-16:1, 2-18:1) => H+ + oleate + 1-acylglycerophosphoethanolamine (16:1)  (lipid particle)
   Genes: RHTO_03931
   Note: Identified from homology, manual curation

449. glycerol-3-phosphate dehydrogenase (fad), EC 1.1.5.3
   FAD + glycerol 3-phosphate => dihydroxyacetone phosphate + FADH2  (mitochondrion)
   Genes: RHTO_07665
   Note: Included by getModelFromHomology

450. glycerol-3-phosphate dehydrogenase (NAD), EC 1.1.1.8
   dihydroxyacetone phosphate + H+ + NADH => glycerol 3-phosphate + NAD  (mitochondrion)
   Genes: RHTO_02273 or RHTO_08013
   Note: Included by getModelFromHomology